5'-methylthioadenosine/S-adenosylhomocysteine nucleosidase (mtnN, b0159, UniProt P0AF12); also called MTA/SAH nucleosidase, MTAN, 5'-methylthioadenosine nucleosidase, MTA nucleosidase, P46, S-adenosylhomocysteine nucleosidase, AdoHcy nucleosidase, SAH nucleosidase, SRH nucleosidase

Organism: Escherichia coli K-12 MG1655
EC: 3.2.2.9
Location: Cytoplasmic
General function: Involved in adenosylhomocysteine nucleosidase activity
Specific function: Catalyzes the irreversible cleavage of the glycosidic bond in both 5'-methylthioadenosine (MTA) and S- adenosylhomocysteine (SAH/AdoHcy) to adenine and the corresponding thioribose, 5'-methylthioribose and S-ribosylhomocysteine, respectively. Can also use 5'-isobutylthioadenosine, 5'-n- butylthioadenosine, S-adenosyl-D-homocysteine, decarboxylated adenosylhomocysteine, deaminated adenosylhomocysteine and S-2-aza- adenosylhomocysteine as substrates

Reactions:
S-Adenosylhomocysteine + Water => Adenine + S-ribosyl-L-homocysteine
5'-S-methyl-5'-thioadenosine + Water => 5-Methylthioribose + Adenine

Metabolites:
S-ribosyl-L-homocysteine; 5'-Deoxyadenosine; 5'-Deoxyribose; 5'-Methylthioadenosine; 5-Methylthioribose; Adenine; S-Adenosylhomocysteine; S-Ribosyl-L-homocysteine; Water

Gene Ontology:
Function: adenosylhomocysteine nucleosidase activity; catalytic activity; hydrolase activity; hydrolase activity, acting on glycosyl bonds; hydrolase activity, hydrolyzing N-glycosyl compounds; methylthioadenosine nucleosidase activity
Process: amino acid salvage; cellular amino acid and derivative metabolic process; cellular amino acid biosynthetic process; cellular amino acid metabolic process; cellular metabolic process; cellular nitrogen compound metabolic process; L-methionine salvage from methylthioadenosine; metabolic process; nitrogen compound metabolic process; nucleobase, nucleoside and nucleotide metabolic process; nucleobase, nucleoside, nucleotide and nucleic acid metabolic process; nucleoside catabolic process; nucleoside metabolic process

References:
PMID 9278503, PMID 9524204, PMID 8941345, PMID 3911944, PMID 8202364, PMID 16738553, PMID 11591349, PMID 12496243, PMID 16109423, PMID 15749708, PMID 2157212